tbxta (ZFIN:ZDB-GENE-980526-437)
Organism: Danio rerio
Type: Gene Ontology causal activity model

Annotated activities:
- tbxta has DNA binding [direct assay: PMID 19158186]
- tbxta acts causally upstream of or within specification of animal organ position [mutant phenotype: PMID 10903181]
- tbxta acts causally upstream of or within embryonic heart tube morphogenesis [mutant phenotype: PMID 9334285]
- tbxta acts causally upstream of or within heart looping [mutant phenotype: PMID 9334285]
- tbxta acts causally upstream of or within pancreas development [genetic interaction: PMID 28658625]
- tbxta acts causally upstream of or within digestive tract development [genetic interaction: PMID 28658625]
- tbxta acts causally upstream of or within regulation of BMP signaling pathway (part of heart jogging) [mutant phenotype: PMID 9334285]
- tbxta acts causally upstream of or within mesoderm formation [genetic interaction: PMID 9053309]
- tbxta acts causally upstream of or within determination of left/right asymmetry in lateral mesoderm [mutant phenotype: PMID 12702646]
- tbxta acts causally upstream of or within notochord development [mutant phenotype: PMID 17717538]
- tbxta acts causally upstream of or within convergent extension involved in axis elongation [genetic interaction: PMID 14660439]
- tbxta acts causally upstream of or within convergent extension involved in nephron morphogenesis [mutant phenotype: PMID 23860396]
- tbxta acts causally upstream of or within notochord cell differentiation [mutant phenotype: PMID 8681803]
- tbxta acts causally upstream of or within Kupffer's vesicle development [mutant phenotype: PMID 8681803]
- tbxta acts causally upstream of or within mesoderm development [genetic interaction: PMID 12091302]
- tbxta acts causally upstream of or within liver development [genetic interaction: PMID 28658625]
- tbxta acts causally upstream of or within determination of left/right asymmetry in diencephalon [mutant phenotype: PMID 19363156]
- tbxta acts causally upstream of or within regulation of endodermal cell fate specification [genetic interaction: PMID 28658625]
- tbxta acts causally upstream of or within determination of left/right symmetry [mutant phenotype: PMID 11144351]
- tbxta acts causally upstream of or within notochord formation [mutant phenotype: PMID 9007233]
- tbxta acts causally upstream of or within somitogenesis [mutant phenotype: PMID 17717538]
- tbxta acts causally upstream of or within somite development [genetic interaction: PMID 9053309]
- tbxta acts causally upstream of or within pronephric glomerulus morphogenesis [mutant phenotype: PMID 23860396]
- tbxta acts causally upstream of or within post-anal tail morphogenesis [mutant phenotype: PMID 17717538]
- tbxta acts causally upstream of or within determination of heart left/right asymmetry [mutant phenotype: PMID 8660880]
- tbxta has protein binding [physical interaction: PMID 15590746]
- tbxta has sequence-specific DNA binding [direct assay: PMID 23950494]
- tbxta has transcription cis-regulatory region binding [direct assay: PMID 19158186]
Other statements:
- tbxta (located in chromatin) [direct assay: PMID 28658625]
- tbxta (located in nucleus) [direct assay: PMID 19369398]